Organism: Arabidopsis thaliana
Source: PlantGSEA

Genes (12):
- ABCG29 (pleiotropic drug resistance 1)
- ABCG30 (pleiotropic drug resistance 2)
- ABCG31 (pleiotropic drug resistance 3)
- ABCG32 (pleiotropic drug resistance 4)
- ABCG33 (pleiotropic drug resistance 5)
- ABCG34 (pleiotropic drug resistance 6)
- ABCG35 (pleiotropic drug resistance 7)
- ABCG37 (pleiotropic drug resistance 9)
- ABCG38 (pleiotropic drug resistance 10)
- ABCG39 (pleiotropic drug resistance 11)
- ABCG40 (pleiotropic drug resistance 12)
- PEN3

ABC transporters (Smart Lab) ,PDR subfamily

Set: ABC_TRANSPORTERS_(SMART_LAB)_PDR_SUBFAMILY
A molecular characterisation of the Arabidopsis PDR ABC transporters by analysing their genomic structure and expression patterns. The criteria used were sequence similarity to the deduced amino acid sequence of SpTUR2 (the first plant PDR cDNA cloned) over a threshold E value of e-70 and the presence of a duplicated Walker A motif, ABC signature and transmembrane spanning domains.
Collection: TAIR Gene Family
